MNXR206744: reaction in the MetaNetX namespace

Reaction: S-(9-deoxy-delta9,12-PGD2)-glutathione (MNXM1560440) + H(+) (MNXM1) + NADPH (MNXM738702) = S-(11-OH-9-deoxy-delta9,12-PGD2)-glutathione (MNXM1560441) + NADP(+) (MNXM5)
Mass and charge balanced.
Compounds:
- S-(9-deoxy-delta9,12-PGD2)-glutathione (MNXM1560440; vmhM:CE6243), C30H45N3O10S, charge -2, SMILES CCCCC[C@H](O)C/C=C1/C(=O)CC(SC[C@H](N=C([O-])CC[C@@H](N)C(=O)O)C(O)=NCC(=O)O)[C@H]1C/C=C/CCCC(=O)[O-]
- H(+) (MNXM1; mnx:PROTON), H, charge 1, SMILES [H+]
- NADPH (MNXM738702; chebi:57783), C21H26N7O17P3, charge -4, SMILES NC(=O)C1=CN([C@@H]2O[C@H](COP(=O)([O-])OP(=O)([O-])OC[C@H]3O[C@@H](N4C=NC5=C4N=CN=C5N)[C@H](OP(=O)([O-])[O-])[C@@H]3O)[C@@H](O)[C@H]2O)C=CC1
- S-(11-OH-9-deoxy-delta9,12-PGD2)-glutathione (MNXM1560441; vmhM:CE6245), C30H47N3O10S, charge -2, SMILES CCCCC[C@H](O)C/C=C1/C(O)CC(SC[C@H](N=C([O-])CC[C@@H](N)C(=O)O)C(O)=NCC(=O)O)[C@H]1C/C=C/CCCC(=O)[O-]
- NADP(+) (MNXM5; chebi:58349), C21H25N7O17P3, charge -3, SMILES NC(=O)C1=CC=C[N+]([C@@H]2O[C@H](COP(=O)([O-])OP(=O)([O-])OC[C@H]3O[C@@H](N4C=NC5=C4N=CN=C5N)[C@H](OP(=O)([O-])[O-])[C@@H]3O)[C@@H](O)[C@H]2O)=C1

The same reaction in each source database:
- VMH RE3536C: h + Nicotinamide adenine dinucleotide phosphate - reduced + S-(9-deoxy-delta9,12-PGD2)-glutathione => Nicotinamide adenine dinucleotide phosphate + S-(11-OH-9-deoxy-delta9,12-PGD2)-glutathione
